A KEGG ortholog group

[Functional classification]
KEGG Orthology (KO) > Brite Hierarchies > Protein families: genetic information processing > Chromosome and associated proteins
Chromosome and associated proteins > Eukaryotic type > Chromatin remodeling factors > ASTRA complex

The ortholog described above: TEL2-interacting protein 2
KEGG ortholog K24771
Symbol: TTI2

[Genes in model organisms]
Saccharomyces cerevisiae (budding yeast): TTI2

[References]
Stirling PC et al. The complete spectrum of yeast chromosome instability genes identifies candidate CIN cancer genes and functional roles for ASTRA complex components. PLoS Genet 7:e1002057 (2011) doi:10.1371/journal.pgen.1002057
Genereaux J et al. Genetic evidence links the ASTRA protein chaperone component Tti2 to the SAGA transcription factor Tra1. Genetics 191:765-80 (2012) doi:10.1534/genetics.112.140459
